Organism: Legionella pneumophila (strain Lens)

Sub-pathway: malonyl-CoA from acetyl-CoA
Step 1 of 1: Acetyl-coenzyme A carboxylase carboxyl transferase subunit alpha, gene accA (lpl0824), UniProt Q5WYB5, EC 2.1.3.15
  N(6)-carboxybiotinyl-L-lysyl-[protein] + acetyl-CoA = N(6)-biotinyl-L-lysyl-[protein] + malonyl-CoA [RHEA:54728]
  Location: Cytoplasm
  Evidence for the pathway: by sequence model

Pathway: malonyl-CoA biosynthesis (lipid metabolism) in Legionella pneumophila (strain Lens).
